Pyrimidine synthesis pathway including the two process of pyrimidine nucleotides synthesis: the novo pathway and the salvage pathway
Epileptic Encephalopathy Related to CAD Deleterious Variants—A Case Series. Adelina Glangher, et al. Diseases. 2025 Apr;13(4). PMC12026011, F1

The Pyrimidine synthesis pathway including the two process of pyrimidine nucleotides synthesis: the novo pathway and the salvage pathway. The first three steps of the de novo pathway are catharized by trifunctional enzyme CAD

Possible Homo sapiens genes, matched automatically to the figure's text: CDA, OMP, CAD, DHODH
